Organism: Methanothermobacter wolfeii (Methanobacterium wolfei)

Sub-pathway: 5,10-methenyl-5,6,7,8-tetrahydromethanopterin from CO(2)
Step 1 of 3: Molybdenum-containing formylmethanofuran dehydrogenase 1 subunit C, gene fmdC, UniProt P61938, EC 1.2.7.12
  N-formylmethanofuran + 2 oxidized [2Fe-2S]-[ferredoxin] + H2O = methanofuran + 2 reduced [2Fe-2S]-[ferredoxin] + CO2 + H(+) [RHEA:19841]
Step 1 of 3: Tungsten-containing formylmethanofuran dehydrogenase 2 subunit C, gene fwdC, UniProt O74031, EC 1.2.7.12
  N-formylmethanofuran + 2 oxidized [2Fe-2S]-[ferredoxin] + H2O = methanofuran + 2 reduced [2Fe-2S]-[ferredoxin] + CO2 + H(+) [RHEA:19841]
  Function: Catalyzes the reversible oxidation of CO(2) and methanofuran (MFR) to N-formylmethanofuran (CHO-MFR). This enzyme is oxygen-labile.

Sub-pathway: 5,10-methylene-5,6,7,8-tetrahydromethanopterin from 5,10-methenyl-5,6,7,8-tetrahydromethanopterin (hydrogen route)
Step 1 of 1: 5,10-methenyltetrahydromethanopterin hydrogenase, gene hmd, UniProt P32441, EC 1.12.98.2
  5,10-methenyl-5,6,7,8-tetrahydromethanopterin + H2 = 5,10-methylenetetrahydromethanopterin + H(+) [RHEA:20017] PMID:1521540
  Regulation: Very sensitive to O(2).
  Function: Catalyzes the reversible reduction of methenyl-H(4)MPT(+) to methylene-H(4)MPT.
  Evidence for the pathway: experimental (PMID:1521540)

Pathway: methanogenesis from CO(2) (one-carbon metabolism) in Methanothermobacter wolfeii (Methanobacterium wolfei).
